lysozyme C
KEGG ortholog K13915
Symbol: LYZ
EC: 3.2.1.17

Pathways:
Phagosome (map04145)
Salivary secretion (map04970)

Diseases:
Familial amyloidosis (H00845)

Functional classification:
KEGG Orthology (KO) > Brite Hierarchies > Protein families: signaling and cellular processes > Exosome
Enzymes > 3. Hydrolases > 3.2  Glycosylases > 3.2.1  Glycosidases, i.e. enzymes that hydrolyse O- and S-glycosyl compounds > 3.2.1.17  lysozyme
Exosome > Exosomal proteins > Exosomal proteins of other body fluids (saliva and urine)

Genes in model organisms:
Homo sapiens (human): LYZ
Mus musculus (house mouse): Lyz2, Lyz1, Lyz3
Drosophila melanogaster (fruit fly): CG11159, LysS, LysB, LysE, CG16756, CG16799, CG30062, 2R:complement(16222112..>16222627) CG7798, LysP, LysD, LysX
Rattus norvegicus (rat): Lyz2, RGD1306474, Lyc2

Cross-references:
GO: 0003796
CAZy: GH22

References:
Kylsten P et al. The lysozyme locus in Drosophila melanogaster: different genes are expressed in midgut and salivary glands. Mol Gen Genet 232:335-43 (1992) PMID:1588905
Castanon MJ et al. Cloning of human lysozyme gene and expression in the yeast Saccharomyces cerevisiae. Gene 66:223-34 (1988) PMID:2971592
Ganz T. Antimicrobial polypeptides. J Leukoc Biol 75:34-8 (2004) doi:10.1189/jlb.0403150
